Reaction catalysed:
- a 3'-end 3'-phospho-ribonucleotide-RNA + GTP = a 3'-end 2',3'-cyclophospho-ribonucleotide-RNA + GMP + diphosphate
Rhea reactions: a 3'-end 3'-phospho-ribonucleotide-RNA + GTP = a 3'-end 2',3'-cyclophospho-ribonucleotide-RNA + GMP + diphosphate (RHEA:13969)

Swiss-Prot proteins (1 in 1 organisms):
- Pyrococcus furiosus (strain ATCC 43587 / DSM 3638 / JCM 8422 / Vc1): rtc (Q8U0N7)

This is EC 6.5.1.5, RNA 3'-terminal-phosphate cyclase (GTP).
Other names: RNA-3'-phosphate cyclase (GTP)
Class: Ligases (EC 6.-.-.-) > Forming phosphoric ester bonds (EC 6.5.-.-) > Forming phosphoric ester bonds (EC 6.5.1.-)
Comments:
- The enzyme, which is specific for GTP, was characterized from the archaeon Pyrococcus furiosus.
- The enzyme converts the 3'-terminal phosphate of various RNA substrates into the 2',3'-cyclic phosphodiester in a GTP-dependent reaction.
- Catalysis occurs by a three-step mechanism, starting with the activation of the enzyme by GTP, forming a phosphoramide bond between guanylate and a histidine residue.
- The guanylate group is then transferred to the 3'-phosphate terminus of the substrate, forming the capped structure [RNA]-3'-(5'-diphosphoguanosine).
- Finally, the enzyme catalyzes an attack of the vicinal O-2' on the 3'-phosphorus, which results in formation of cyclic phosphate and release of the guanylate. cf. EC 6.5.1.4.
